Reaction: 3 NADH (MNXM10) + 2 H(+) (MNXM1) + 3 O2 (MNXM735438) + 4alpha-methyl-5alpha-cholest-8-en-3beta-ol (MNXM736087) = 4alpha-carboxy-5alpha-cholest-8-ene-3beta-ol (MNXM726071) + 3 NAD(+) (MNXM8) + 4 H2O (WATER)
Mass and charge balanced.
Compounds:
- NADH (MNXM10; chebi:57945), C21H27N7O14P2, charge -2, SMILES NC(=O)C1=CN([C@@H]2O[C@H](COP(=O)([O-])OP(=O)([O-])OC[C@H]3O[C@@H](N4C=NC5=C4N=CN=C5N)[C@H](O)[C@@H]3O)[C@@H](O)[C@H]2O)C=CC1
- H(+) (MNXM1; mnx:PROTON), H, charge 1, SMILES [H+]
- O2 (MNXM735438; chebi:15379), O2, charge 0, SMILES O=O
- 4alpha-methyl-5alpha-cholest-8-en-3beta-ol (MNXM736087; chebi:87051), C28H48O, charge 0, SMILES CC(C)CCC[C@@H](C)[C@H]1CC[C@H]2C3=C(CC[C@]12C)[C@@]1(C)CC[C@H](O)[C@@H](C)[C@@H]1CC3
- 4alpha-carboxy-5alpha-cholest-8-ene-3beta-ol (MNXM726071; chebi:87055), C28H45O3, charge -1, SMILES CC(C)CCC[C@@H](C)[C@H]1CC[C@H]2C3=C(CC[C@]12C)[C@@]1(C)CC[C@H](O)[C@@H](C(=O)[O-])[C@@H]1CC3
- NAD(+) (MNXM8; chebi:57540), C21H26N7O14P2, charge -1, SMILES NC(=O)C1=CC=C[N+]([C@@H]2O[C@H](COP(=O)([O-])OP(=O)([O-])OC[C@H]3O[C@@H](N4C=NC5=C4N=CN=C5N)[C@H](O)[C@@H]3O)[C@@H](O)[C@H]2O)=C1
- H2O (WATER; mnx:WATER), H2O, charge 0, SMILES [H]O[H]

The same reaction in each source database:
- ModelSEED: 3 NADH + 3 O2 + 2 H+ + 4alpha-methyl-cholesta-8-enol = 4 H2O + 3 NAD + 4alpha-carboxy-5alpha-cholesta-8-en-3beta-ol

Names: 4alpha-methyl-cholesta-8-enol 4- monooxygenase; RXN-13710.c.araexp.NAD_NADH
EC numbers: 1.14.13.72 (Transferred entry: 1.14.18.9)
Source identifiers: ModelSEED rxn37753
MetaNetX MNXR182458
